probable acyl-CoA thiolase (PA4785)

Organism: Pseudomonas aeruginosa PAO1
Location: Cytoplasmic
General function: metabolic process
Specific function: transferase activity, transferring acyl groups other than amino-acyl groups, catalytic activity

Reactions:
a 2,3,4-saturated fatty acyl CoA + acetyl-CoA <= a 3-oxoacyl-CoA + coenzyme A
octanoyl-CoA + acetyl-CoA <= 3-oxodecanoyl-CoA + coenzyme A

Gene Ontology:
Function: transferase activity, transferring acyl groups other than amino-acyl groups; catalytic activity
Process: metabolic process